Molecular Phenotyping of Immune Cells from Young NOD Mice Reveals Abnormal Metabolic Pathways in the Early Induction Phase of Autoimmune Diabetes
Molecular Phenotyping of Immune Cells from Young NOD Mice Reveals Abnormal Metabolic Pathways in the Early Induction Phase of Autoimmune Diabetes. Jian Wu, et al. PLoS One. 2012;7(10):e46941. PMC3469658, F3

The merged network was generated from the list of transcripts differentially expressed in 2 week-old NOD mice compared to both control strains, NON and C57BL/6. The list was selected from a hierarchical cluster of 175 genes that had highly significant expression differences between strains at 2 weeks. The genes derived from our uploaded gene list (focus genes) are represented by gray icons. White icons represent genes (or endogenous chemicals) derived solely from the IPA knowledge base and that could be algorithmically connected to the focus genes.

Automatic matches of the figure's words to Homo sapiens gene names (unchecked): USP39, USP38, PHGDH, PDZD2, CUTC, NDUFS1, YWHAZ, HNF4A, ACSL4, RPL8, MYCN, TPP2, RPS12, IL15, PDK1, TNF, MYC, RPL39, CD244, RPL37, IL2, ARRB2, RPL7L1, PHF5A, HRAS, CAPG, CNN3, PDGFRB, LXN, STK25, SLC1A5, SNX6
